MNXR171142: stemmadenine O-acetyltransferase

Reaction: acetyl-CoA + 15alpha-stemmadenine = CoA + O-acetyl-15alpha-stemmadenine
Mass and charge balanced.
Compounds:
- acetyl-CoA (MNXM1104266; chebi:57288), C23H34N7O17P3S, charge -4, SMILES CC(=O)SCCNC(=O)CCNC(=O)[C@H](O)C(C)(C)COP(=O)([O-])OP(=O)([O-])OC[C@H]1O[C@@H](N2C=NC3=C2N=CN=C3N)[C@H](O)[C@@H]1OP(=O)([O-])[O-]
- 15alpha-stemmadenine (MNXM4829; chebi:142674), C21H27N2O3, charge 1, SMILES C/C=C1/C[NH+]2CCC3=C(NC4=C3C=CC=C4)[C@@](CO)(C(=O)OC)[C@H]1CC2
- CoA (MNXM727276; chebi:57287), C21H32N7O16P3S, charge -4, SMILES CC(C)(COP(=O)([O-])OP(=O)([O-])OC[C@H]1O[C@@H](N2C=NC3=C2N=CN=C3N)[C@H](O)[C@@H]1OP(=O)([O-])[O-])[C@@H](O)C(=O)NCCC(=O)NCCS
- O-acetyl-15alpha-stemmadenine (MNXM746792; chebi:142673), C23H29N2O4, charge 1, SMILES C/C=C1/C[NH+]2CCC3=C(NC4=C3C=CC=C4)[C@@](COC(C)=O)(C(=O)OC)[C@H]1CC2
EC numbers: 2.3.1.323 (stemmadenine O-acetyltransferase); 2.3.1.M59

The same reaction in each source database:
- MetaCyc RXN-19971: stemmadenine + acetyl-CoA => stemmadenine acetate + coenzyme A
- Rhea 58568: 15alpha-stemmadenine + acetyl-CoA = O-acetyl-15alpha-stemmadenine + CoA
